Regulon: LldR regulon
Species: Rhodococcus sp. RHA1
Database: RegPrecise 3
Biological process: Lactate utilization
Effector: L-lactate
Regulator family: GntR/Others
Regulator locus tag: RHA1_ro03478
Regulog: LldR - Nocardiaceae
Regulator type: Transcription factor
Size: 2 genes in 2 operons
Method: comparative genomics reconstruction; positions are relative to the first gene's start codon

Regulated operons:
Operon lldR
  Sites: TGTGGTCTGACCACA at -56 (score 6.2); TGTGGTCAGACCACA at -32 (score 6.2)
  lldR (RHA1_ro03478): Lactate-responsive regulator LldR in Actinobacteria, GntR family
Operon lldE
  Sites: TGTGGTCTGACCACA at 25 (score 6.2); TGTGGTCAGACCACA at 49 (score 6.2)
  lldE (RHA1_ro03479): L-lactate dehydrogenase, Fe-S oxidoreductase subunit LldE
